EC 3.4.23.46: memapsin 2 (BRENDA) (part 6 of 10)
Reaction: broad endopeptidase specificity. Cleaves Glu-Val-Asn-Leu-/-Asp-Ala-Glu-Phe in the Swedish variant of Alzheimer's amyloid precursor protein

Choi, S.J.; Cho, J.H.; Im, I.; Lee, S.D.; Jang, J.Y.; Oh, Y.M.; Jung, Y.K.; Jeon, E.S.; Kim, Y.C. Design and synthesis of 1,4-dihydropyridine derivatives as BACE-1 inhibitors (2010), Eur. J. Med. Chem., 45, 2578-2590.
Organisms: Homo sapiens
Natural substrates and products: amyloid precursor protein + H2O -> fragments of amyloid precursor protein
Inhibitors (-): benzyl 1-(3-acetoxypropyl)-5-((2S,3R)-4-(cyclopropylamino)-3-hydroxy-1-phenylbutan-2-ylcarbamoyl)-2,4,6-trimethyl-1,4-dihydropyridine-3-carboxylate; benzyl 5-((2S,3R)-4-(cyclopropylamino)-3-hydroxy-1-phenylbutan-2-ylcarbamoyl)-1-(2-(dimethylamino)-2-oxoethyl)-2,4,6-trimethyl-1,4-dihydropyridine-3-carboxylate; benzyl 5-((2S,3R)-4-(cyclopropylamino)-3-hydroxy-1-phenylbutan-2-ylcarbamoyl)-1-(2-(isopropyl(methyl)amino)-2-oxoethyl)-2,4,6-trimethyl-1,4-dihydropyridine-3-carboxylate; benzyl 5-((2S,3R)-4-(cyclopropylamino)-3-hydroxy-1-phenylbutan-2-ylcarbamoyl)-1-(2-ethoxy-2-oxoethyl)-2,4,6-trimethyl-1,4-dihydropyridine-3-carboxylate; benzyl 5-((2S,3R)-4-(cyclopropylamino)-3-hydroxy-1-phenylbutan-2-ylcarbamoyl)-1-(2-isopropoxy-2-oxoethyl)-2,4,6-trimethyl-1,4-dihydropyridine-3-carboxylate; benzyl 5-((2S,3R)-4-(cyclopropylamino)-3-hydroxy-1-phenylbutan-2-ylcarbamoyl)-1-(2-isopropoxy-2-oxoethyl)-2,4-dimethyl-1,4-dihydropyridine-3-carboxylate; benzyl 5-((2S,3R)-4-(cyclopropylamino)-3-hydroxy-1-phenylbutan-2-ylcarbamoyl)-1-(2-methoxy-2-oxoethyl)-2,4,6-trimethyl-1,4-dihydropyridine-3-carboxylate; benzyl 5-((2S,3R)-4-(cyclopropylamino)-3-hydroxy-1-phenylbutan-2-ylcarbamoyl)-2,4,6-trimethyl-1-(2-morpholino-2-oxoethyl)-1,4-dihydropyridine-3-carboxylate; benzyl 5-((2S,3R)-4-(cyclopropylamino)-3-hydroxy-1-phenylbutan-2-ylcarbamoyl)-2,4,6-trimethyl-1-(methylsulfonyl)-1,4-dihydropyridine-3-carboxylate; benzyl 5-((2S,3R)-4-(cyclopropylamino)-3-hydroxy-1-phenylbutan-2-ylcarbamoyl)-2,6-dimethyl-1-(methylsulfonyl)-4-phenyl-1,4-dihydropyridine-3-carboxylate; benzyl 5-((2S,3R)-4-(cyclopropylamino)-3-hydroxy-1-phenylbutan-2-ylcarbamoyl)-2,6-dimethyl-1-(methylsulfonyl)-4-propyl-1,4-dihydropyridine-3-carboxylate; benzyl 5-((2S,3R)-4-(cyclopropylamino)-3-hydroxy-1-phenylbutan-2-ylcarbamoyl)-4-ethyl-2,6-dimethyl-1-(methylsulfonyl)-1,4-dihydropyridine-3-carboxylate; benzyl 5-((2S,3R)-4-(cyclopropylamino)-3-hydroxy-1-phenylbutan-2-ylcarbamoyl)-4-isopropyl-2,6-dimethyl-1-(methylsulfonyl)-1,4-dihydropyridine-3-carboxylate; isopropyl 2-(3-((2S,3R)-3-hydroxy-4-(3-methoxyphenylamino)-1-phenylbutan-2-ylcarbamoyl)-5-((R)-1-phenylethylcarbamoyl)-4-propylpyridin-1(4H)-yl)acetate; isopropyl 2-(3-((2S,3R)-4-(cyclopropylamino)-3-hydroxy-1-phenylbutan-2-ylcarbamoyl)-4-methyl-5-((R)-1-phenylethylcarbamoyl)pyridin-1(4H)-yl) acetate; isopropyl 2-(3-((2S,3R)-4-(cyclopropylamino)-3-hydroxy-1-phenylbutan-2-ylcarbamoyl)-5-((R)-1-phenylethylcarbamoyl)-4-propylpyridin-1(4H)-yl)acetate; isopropyl 2-(3-acetyl-5-((2S,3R)-3-hydroxy-4-(3-methoxybenzylamino)-1-phenyl butan-2-ylcarbamoyl)-2,6-dimethyl-4-propylpyridin-1(4H)-yl)acetate; isopropyl 2-(3-acetyl-5-((2S,3R)-3-hydroxy-4-(3-methoxybenzylamino)-1-phenylbutan-2-ylcarbamoyl)-2,4-dimethylpyridin-1(4H)-yl)acetate; isopropyl 2-(3-acetyl-5-((2S,3R)-3-hydroxy-4-(3-methoxyphenylamino)-1-phenylbutan-2-ylcarbamoyl)-2,6-dimethyl-4-propylpyridin-1(4H)-yl)acetate; isopropyl 2-(3-acetyl-5-((2S,3R)-4-(3-fluorophenylamino)-3-hydroxy-1-phenylbutan-2-ylcarbamoyl)-2,4,6-trimethylpyridin-1(4H)-yl)acetate; isopropyl 2-(3-acetyl-5-((2S,3R)-4-(3-fluorophenylamino)-3-hydroxy-1-phenylbutan-2-ylcarbamoyl)-2,4-dimethylpyridin-1(4H)-yl)acetate; isopropyl 2-(3-acetyl-5-((2S,3R)-4-(3-fluorophenylamino)-3-hydroxy-1-phenylbutan-2-ylcarbamoyl)-2,6-dimethyl-4-propylpyridin-1(4H)-yl)acetate; isopropyl 2-(3-acetyl-5-((2S,3R)-4-(cyclopropylamino)-3-hydroxy-1-phenylbutan-2-ylcarbamoyl)-2,4,6-trimethylpyridin-1(4H)-yl)acetate; isopropyl 2-(3-acetyl-5-((2S,3R)-4-(cyclopropylamino)-3-hydroxy-1-phenylbutan-2-ylcarbamoyl)-2,6-dimethyl-4-propylpyridin-1(4H)-yl)acetate; N3-((2S,3R)-4-(cyclopropylamino)-3-hydroxy-1-phenylbutan-2-yl)-2,4,6-trimethyl-1-(methylsulfonyl)-N5-((R)-1-phenylethyl)-1,4-dihydropyridine-3,5-dicarboxamide; N3-((2S,3R)-4-(cyclopropylamino)-3-hydroxy-1-phenylbutan-2-yl)-4-ethyl-2,6-dimethyl-1-(methylsulfonyl)-N5-((R)-1-phenylethyl)-1,4-dihydropyridine-3,5-dicarboxamide; tert-butyl 5-((2S,3R)-3-hydroxy-4-(3-methoxyphenylamino)-1-phenylbutan-2-ylcarbamoyl)-1-(2-isopropoxy-2-oxoethyl)-4-propyl-1,4-dihydropyridine-3-carboxylate
Inhibitors (-): tert-butyl 5-((2S,3R)-4-(cyclopropylamino)-3-hydroxy-1-phenylbutan-2-ylcarbamoyl)-1-(2-isopropoxy-2-oxoethyl)-4-methyl-1,4-dihydropyridine-3-carboxylate; tert-butyl 5-((2S,3R)-4-(cyclopropylamino)-3-hydroxy-1-phenylbutan-2-ylcarbamoyl)-1-(2-isopropoxy-2-oxoethyl)-4-propyl-1,4-dihydropyridine-3-carboxylate
IC50: 0.0081 mM for benzyl 5-((2S,3R)-4-(cyclopropylamino)-3-hydroxy-1-phenylbutan-2-ylcarbamoyl)-2,6-dimethyl-1-(methylsulfonyl)-4-propyl-1,4-dihydropyridine-3-carboxylate (pH and temperature not specified in the publication); 0.009 mM for benzyl 5-((2S,3R)-4-(cyclopropylamino)-3-hydroxy-1-phenylbutan-2-ylcarbamoyl)-1-(2-isopropoxy-2-oxoethyl)-2,4,6-trimethyl-1,4-dihydropyridine-3-carboxylate (pH and temperature not specified in the publication); 0.0095 mM for benzyl 5-((2S,3R)-4-(cyclopropylamino)-3-hydroxy-1-phenylbutan-2-ylcarbamoyl)-4-ethyl-2,6-dimethyl-1-(methylsulfonyl)-1,4-dihydropyridine-3-carboxylate (pH and temperature not specified in the publication); 0.011 mM for benzyl 5-((2S,3R)-4-(cyclopropylamino)-3-hydroxy-1-phenylbutan-2-ylcarbamoyl)-4-isopropyl-2,6-dimethyl-1-(methylsulfonyl)-1,4-dihydropyridine-3-carboxylate (pH and temperature not specified in the publication); 0.0149 mM for benzyl 5-((2S,3R)-4-(cyclopropylamino)-3-hydroxy-1-phenylbutan-2-ylcarbamoyl)-2,4,6-trimethyl-1-(methylsulfonyl)-1,4-dihydropyridine-3-carboxylate (pH and temperature not specified in the publication); 0.0152 mM for benzyl 5-((2S,3R)-4-(cyclopropylamino)-3-hydroxy-1-phenylbutan-2-ylcarbamoyl)-1-(2-methoxy-2-oxoethyl)-2,4,6-trimethyl-1,4-dihydropyridine-3-carboxylate (pH and temperature not specified in the publication); 0.0155 mM for benzyl 5-((2S,3R)-4-(cyclopropylamino)-3-hydroxy-1-phenylbutan-2-ylcarbamoyl)-1-(2-ethoxy-2-oxoethyl)-2,4,6-trimethyl-1,4-dihydropyridine-3-carboxylate (pH and temperature not specified in the publication); 0.0161 mM for N3-((2S,3R)-4-(cyclopropylamino)-3-hydroxy-1-phenylbutan-2-yl)-2,4,6-trimethyl-1-(methylsulfonyl)-N5-((R)-1-phenylethyl)-1,4-dihydropyridine-3,5-dicarboxamide (pH and temperature not specified in the publication); 0.0161 mM for benzyl 5-((2S,3R)-4-(cyclopropylamino)-3-hydroxy-1-phenylbutan-2-ylcarbamoyl)-1-(2-isopropoxy-2-oxoethyl)-2,4-dimethyl-1,4-dihydropyridine-3-carboxylate (pH and temperature not specified in the publication); 0.0162 mM for N3-((2S,3R)-4-(cyclopropylamino)-3-hydroxy-1-phenylbutan-2-yl)-4-ethyl-2,6-dimethyl-1-(methylsulfonyl)-N5-((R)-1-phenylethyl)-1,4-dihydropyridine-3,5-dicarboxamide (pH and temperature not specified in the publication); 0.0214 mM for benzyl 5-((2S,3R)-4-(cyclopropylamino)-3-hydroxy-1-phenylbutan-2-ylcarbamoyl)-2,6-dimethyl-1-(methylsulfonyl)-4-phenyl-1,4-dihydropyridine-3-carboxylate (pH and temperature not specified in the publication); 0.0232 mM for isopropyl 2-(3-acetyl-5-((2S,3R)-3-hydroxy-4-(3-methoxybenzylamino)-1-phenyl butan-2-ylcarbamoyl)-2,6-dimethyl-4-propylpyridin-1(4H)-yl)acetate (pH and temperature not specified in the publication); 0.0246 mM for tert-butyl 5-((2S,3R)-4-(cyclopropylamino)-3-hydroxy-1-phenylbutan-2-ylcarbamoyl)-1-(2-isopropoxy-2-oxoethyl)-4-propyl-1,4-dihydropyridine-3-carboxylate (pH and temperature not specified in the publication); 0.0261 mM for isopropyl 2-(3-acetyl-5-((2S,3R)-3-hydroxy-4-(3-methoxybenzylamino)-1-phenylbutan-2-ylcarbamoyl)-2,4-dimethylpyridin-1(4H)-yl)acetate (pH and temperature not specified in the publication); 0.0264 mM for isopropyl 2-(3-acetyl-5-((2S,3R)-4-(3-fluorophenylamino)-3-hydroxy-1-phenylbutan-2-ylcarbamoyl)-2,4,6-trimethylpyridin-1(4H)-yl)acetate (pH and temperature not specified in the publication); 0.0266 mM for isopropyl 2-(3-acetyl-5-((2S,3R)-3-hydroxy-4-(3-methoxyphenylamino)-1-phenylbutan-2-ylcarbamoyl)-2,6-dimethyl-4-propylpyridin-1(4H)-yl)acetate (pH and temperature not specified in the publication); 0.0269 mM for benzyl 1-(3-acetoxypropyl)-5-((2S,3R)-4-(cyclopropylamino)-3-hydroxy-1-phenylbutan-2-ylcarbamoyl)-2,4,6-trimethyl-1,4-dihydropyridine-3-carboxylate (pH and temperature not specified in the publication); 0.0271 mM for isopropyl 2-(3-acetyl-5-((2S,3R)-4-(3-fluorophenylamino)-3-hydroxy-1-phenylbutan-2-ylcarbamoyl)-2,6-dimethyl-4-propylpyridin-1(4H)-yl)acetate (pH and temperature not specified in the publication); 0.0282 mM for benzyl 5-((2S,3R)-4-(cyclopropylamino)-3-hydroxy-1-phenylbutan-2-ylcarbamoyl)-1-(2-(isopropyl(methyl)amino)-2-oxoethyl)-2,4,6-trimethyl-1,4-dihydropyridine-3-carboxylate (pH and temperature not specified in the publication)
IC50: 0.0284 mM for benzyl 5-((2S,3R)-4-(cyclopropylamino)-3-hydroxy-1-phenylbutan-2-ylcarbamoyl)-2,4,6-trimethyl-1-(2-morpholino-2-oxoethyl)-1,4-dihydropyridine-3-carboxylate (pH and temperature not specified in the publication); 0.0293 mM for isopropyl 2-(3-acetyl-5-((2S,3R)-4-(cyclopropylamino)-3-hydroxy-1-phenylbutan-2-ylcarbamoyl)-2,4,6-trimethylpyridin-1(4H)-yl)acetate (pH and temperature not specified in the publication); 0.0293 mM for isopropyl 2-(3-acetyl-5-((2S,3R)-4-(3-fluorophenylamino)-3-hydroxy-1-phenylbutan-2-ylcarbamoyl)-2,4-dimethylpyridin-1(4H)-yl)acetate (pH and temperature not specified in the publication); 0.0296 mM for isopropyl 2-(3-((2S,3R)-4-(cyclopropylamino)-3-hydroxy-1-phenylbutan-2-ylcarbamoyl)-5-((R)-1-phenylethylcarbamoyl)-4-propylpyridin-1(4H)-yl)acetate (pH and temperature not specified in the publication); 0.0304 mM for tert-butyl 5-((2S,3R)-3-hydroxy-4-(3-methoxyphenylamino)-1-phenylbutan-2-ylcarbamoyl)-1-(2-isopropoxy-2-oxoethyl)-4-propyl-1,4-dihydropyridine-3-carboxylate (pH and temperature not specified in the publication); 0.0312 mM for isopropyl 2-(3-((2S,3R)-3-hydroxy-4-(3-methoxyphenylamino)-1-phenylbutan-2-ylcarbamoyl)-5-((R)-1-phenylethylcarbamoyl)-4-propylpyridin-1(4H)-yl)acetate (pH and temperature not specified in the publication); 0.0319 mM for tert-butyl 5-((2S,3R)-4-(cyclopropylamino)-3-hydroxy-1-phenylbutan-2-ylcarbamoyl)-1-(2-isopropoxy-2-oxoethyl)-4-methyl-1,4-dihydropyridine-3-carboxylate (pH and temperature not specified in the publication); 0.0328 mM for isopropyl 2-(3-((2S,3R)-4-(cyclopropylamino)-3-hydroxy-1-phenylbutan-2-ylcarbamoyl)-4-methyl-5-((R)-1-phenylethylcarbamoyl)pyridin-1(4H)-yl) acetate (pH and temperature not specified in the publication); 0.0331 mM for isopropyl 2-(3-acetyl-5-((2S,3R)-4-(cyclopropylamino)-3-hydroxy-1-phenylbutan-2-ylcarbamoyl)-2,6-dimethyl-4-propylpyridin-1(4H)-yl)acetate (pH and temperature not specified in the publication); 0.0391 mM for benzyl 5-((2S,3R)-4-(cyclopropylamino)-3-hydroxy-1-phenylbutan-2-ylcarbamoyl)-1-(2-(dimethylamino)-2-oxoethyl)-2,4,6-trimethyl-1,4-dihydropyridine-3-carboxylate (pH and temperature not specified in the publication)
Source tissue: HEK-293 cell
Names used: BACE-1; beta-secretase; beta-site APP cleaving enzyme

Devi, L.; Ohno, M. Genetic reductions of beta-site amyloid precursor protein-cleaving enzyme 1 and amyloid-beta ameliorate impairment of conditioned taste aversion memory in 5XFAD Alzheimer’s disease model mice (2010), Eur. J. Neurosci., 31, 110-118.
Organisms: Mus musculus
Natural substrates and products: amyloid precursor protein + H2O -> fragments of amyloid precursor protein
Function: malfunction (BACE1 heterozygous deletion rescues conditioned taste aversion memory deficits in 5XFAD mice)
Expression: down-regulated (BACE1 levels in 5XFAD mice are significantly increased up to 200% of those found in wild type mice)
Source tissue: brain
Names used: BACE1; beta-site amyloid precursor protein-cleaving enzyme 1

Nie, J.; Luo, Y.; Huang, X.N.; Gong, Q.H.; Wu, Q.; Shi, J.S. Icariin inhibits beta-amyloid peptide segment 25-35 induced expression of beta-secretase in rat hippocampus (2010), Eur. J. Pharmacol., 626, 213-218.
Organisms: Rattus norvegicus
Natural substrates and products: amyloid precursor protein + H2O -> fragments of amyloid precursor protein
Expression: down-regulated (administration of icariin (30, 60 and 120 mg/kg) significantly reduces the contents of Abeta1-40 and the mRNA levels of beta-secretase in the hippocampus); up-regulated (injection of 0.01 mg beta-amyloid peptide segment 25-35 induces expression of beta-secretase in rat hippocampus)
Source tissue: hippocampus
Names used: BACE1; beta-secretase; beta-site amyloid precursor protein cleaving enzyme 1

Drott, J.; Desire, L.; Drouin, D.; Pando, M.; Haun, F. Etazolate improves performance in a foraging and homing task in aged rats (2010), Eur. J. Pharmacol., 634, 95-100.
Organisms: Rattus norvegicus
Natural substrates and products: amyloid precursor protein + H2O -> neurotrophic soluble amyloid precursor protein + ?
Activators (+): etazolate (i.e. 1-ethyl-4-(N'-isopropylidene-hydrazino)-1H-pyrazolo[3,4-b]pyridine-5-carboxylic acid ethyl ester, stimulates alpha-secretase activity)
Names used: alpha-secretase

Lazarov, O.; Marr, R.A. Neurogenesis and Alzheimer’s disease: at the crossroads (2010), Exp. Neurol., 223, 267-281.
Organisms: Homo sapiens
Natural substrates and products: amyloid precursor protein + H2O -> fragments of amyloid precursor protein
Function: physiological function (beta-secretase plays a role in neurogenesis)
Names used: BACE1; beta-site APP cleaving enzyme 1

Portelius, E.; Brinkmalm, G.; Tran, A.; Andreasson, U.; Zetterberg, H.; Westman-Brinkmalm, A.; Blennow, K.; Ohrfelt, A. Identification of novel N-terminal fragments of amyloid precursor protein in cerebrospinal fluid (2010), Exp. Neurol., 223, 351-358.
Organisms: Homo sapiens
Natural substrates and products: amyloid precursor protein + H2O -> fragments of amyloid precursor protein (cleavage by beta-secretase at the N-terminus of the Abeta domain produces a fragment known as soluble beta-amyloid precursor protein and the remaining cell membrane spanning fragment of amyloid precursor protein (C99))
Source tissue: brain
Names used: beta-secretase

Sala Frigerio, C.; Fadeeva, J.V.; Minogue, A.M.; Citron, M.; Van Leuven, F.; Staufenbiel, M.; Paganetti, P.; Selkoe, D.J.; Walsh, D.M. beta-Secretase cleavage is not required for generation of the intracellular C-terminal domain of the amyloid precursor family of proteins (2010), FEBS J., 277, 1503-1518.
Organisms: Homo sapiens
Natural substrates and products: beta-amyloid precursor protein + H2O -> fragments of beta-amyloid precursor protein
Function: physiological function (BACE1 is involved in regulating ectodomain shedding, maturation and trafficking of the amyloid precursor protein family of proteins. BACE1 expression regulates the levels and species of full-length amyloid precursor-like protein 1, amyloid precursor protein, and amyloid precursor-like protein 2, of their shed ectodomains, and of their membrane-bound C-terminal fragments)
Names used: BACE-1; beta-secretase; beta-site APP-cleaving enzyme 1

Bloch, L.; Sineshchekova, O.; Reichenbach, D.; Reiss, K.; Saftig, P.; Kuro-o, M.; Kaether, C. Klotho is a substrate for alpha-, beta- and gamma-secretase (2009), FEBS Lett., 583, 3221-3224.
Organisms: Homo sapiens
Natural substrates and products: amyloid precursor protein + H2O -> fragments of amyloid precursor protein; Klotho protein + H2O -> ?
Inhibitors (-): N-((1S,2R)-1-benzyl-3-cyclopropylamino-2-hydroxy-propyl)-5-(methanesulfonyl-methyl-amino)-N'-((R)-1-phenyl-ethyl)-isophthalamide (beta-secretase inhibitor IV)
Application: medicine (BACE1 is potential drug target for the treatment of Alzheimers disease and Notch-driven cancer types)
Names used: BACE1; beta-APP cleaving enzyme 1; beta-secretase

Lee, S.; Das, H.K. Transcriptional regulation of the presenilin-1 gene controls gamma-secretase activity (2010), Front. Biosci., 2, 22-35.
Organisms: Homo sapiens
Natural substrates and products: amyloid precursor protein + H2O -> ?
Expression: down-regulated (repression of presenilin-1 transcription by JNk inhibitor SP600125 inhibits gamma-secretase mediated processing of amyloid precursor protein)
Source tissue: SK-N-SH cell
Names used: gamma-secretase

Marumoto, S.; Miyazawa, M. Biotransformation of bergapten and xanthotoxin by Glomerella cingulata (2010), J. Agric. Food Chem., 58, 7777-7781.
Organisms: Homo sapiens
Substrates and products: rhodamine-EVNLDAEFK-quencher + H2O -> ?
Inhibitors (-): 6,7-furano-5,8a-dimethoxy hydrocoumaric acid methyl ester (inhibits 57.2% of the BACE1 activity at a concentration of 1 mM); 6,7-furano-5-methoxy hydrocoumaric acid; 6,7-furano-5-methoxy hydrocoumaric acid methyl ester; 6,7-furano-8,8a-dimethoxy hydrocoumaric acid methyl ester (inhibits 48.3% of the BACE1 activity at a concentration of 1 mM); 6,7-furano-8-methoxy hydrocoumaric acid; 6,7-furano-8-methoxy hydrocoumaric acid methyl ester (inhibits 36.4% of the BACE1 activity at a concentration of 1 mM)
IC50: 0.64 mM for 6,7-furano-5,8a-dimethoxy hydrocoumaric acid methyl ester (in 50 mM sodium acetate, pH 4.5, at 25°C)
Names used: BACE1; beta-secretase

Kojro, E.; Fueger, P.; Prinzen, C.; Kanarek, A.M.; Rat, D.; Endres, K.; Fahrenholz, F.; Postina, R. Statins and the squalene Ssnthase inhibitor zaragozic acid stimulate the non-amyloidogenic pathway of amyloid-beta protein precursor processing by suppression of cholesterol synthesis (2010), J. Alzheimers Dis., 20, 1215-1231.
Organisms: Homo sapiens
Natural substrates and products: amyloid precursor protein + H2O -> fragments of amyloid precursor protein
Expression: the mRNA level of BACE1 is not regulated by lovestatin
Source tissue: SH-SY5Y cell (addition of a GPI-anchor to BACE targets the enzyme exclusively to lipid raft domains); SK-N-MC cell
Names used: BACE1; beta-secretase

Yamakawa, H.; Yagishita, S.; Futai, E.; Ishiura, S. beta-Secretase inhibitor potency is decreased by aberrant beta-cleavage location of the "Swedish mutant" amyloid precursor protein (2010), J. Biol. Chem., 285, 1634-1642.
Organisms: Homo sapiens
Natural substrates and products: amyloid precursor protein + H2O -> fragments of amyloid precursor protein
Substrates and products: SEVKMDAEFRHDSGYEK-biotin + H2O -> ?; SEVNLDAEFRHDSGYEK-biotin + H2O -> ?
Inhibitors (-): beta-secretase inhibitor IV (complete inhibition at 0.001 mM); OM99-2 (complete inhibition at 0.0001 nM)
IC50: 0.0000024 mM for OM99-2 (using SEVNLDAEFRHDSGYEK-biotin as substrate, in 50 mM sodium acetate, pH 4.5, containing 0.25 mg/ml bovine serum albumin, temperature not specified in the publication); 0.0000033 mM for OM99-2 (using SEVKMDAEFRHDSGYEK-biotin as substrate, in 50 mM sodium acetate, pH 4.5, containing 0.25 mg/ml bovine serum albumin, temperature not specified in the publication); 0.0000098 mM for beta-secretase inhibitor IV (using SEVNLDAEFRHDSGYEK-biotin as substrate, in 50 mM sodium acetate, pH 4.5, containing 0.25 mg/ml bovine serum albumin, temperature not specified in the publication); 0.0000124 mM for beta-secretase inhibitor IV (using SEVKMDAEFRHDSGYEK-biotin as substrate, in 50 mM sodium acetate, pH 4.5, containing 0.25 mg/ml bovine serum albumin, temperature not specified in the publication)
Source tissue: SH-SY5Y cell
Names used: BACE1; BACE1/beta-secretase; beta-secretase

Heilig, E.A.; Xia, W.; Shen, J.; Kelleher, R.J. A presenilin-1 mutation identified in familial Alzheimer’s disease with cotton wool plaques causes nearly complete loss of gamma-secretase activity (2010), J. Biol. Chem., 285, 22350-22359.
Organisms: Homo sapiens
Natural substrates and products: amyloid precursor protein + H2O -> beta-amyloid peptide 40 + beta-amyloid peptide 42; N-cadherin + H2O -> ?; Notch protein + H2O -> ?
Variants: D257A (the mutation causes essentially complete loss of gamma-secretase activity); L435F (the mutation resides in a conserved C-terminal PAL sequence implicated in active site conformation and catalytic activity, the mutation causes a nearly complete loss of gamma-secretase activity); L435R (the mutation causes essentially complete loss of gamma-secretase activity); P433L (the mutation causes essentially complete loss of gamma-secretase activity); P436Q (the mutation causes partial loss of enzyme function); P436S (the mutation causes partial loss of enzyme function)
Cloning: PS1 is expressed in mouse embryo fibroblasts lacking endogenous PS1 and PS2
Names used: gamma-secretase; presenilin-1 (catalytic component of the multisubunit gamma-secretase complex); presenilin-2 (catalytic component of the multisubunit gamma-secretase complex)

Zhang, C.; Browne, A.; Child, D.; Divito, J.R.; Stevenson, J.A.; Tanzi, R.E. Loss of function of ATXN1 increases amyloid beta-protein levels by potentiating beta-secretase processing of beta-amyloid precursor protein (2010), J. Biol. Chem., 285, 8515-8526.
Organisms: Homo sapiens
Natural substrates and products: amyloid precursor protein + H2O -> fragments of amyloid precursor protein (beta-secretase cleavage produces s-amyloid precursor protein-beta and the beta-C-terminal fragment C99. ATXN1 loss of function potentiates BACE1 cleavage of amyloid precursor protein)
Source tissue: H4-APP751 cell
Names used: BACE1; beta-secretase

Al-Tel, T.H.; Al-Qawasmeh, R.A.; Schmidt, M.F.; Al-Aboudi, A.; Rao, S.N.; Sabri, S.S.; Voelter, W. Rational design and synthesis of potent dibenzazepine motifs as beta-secretase inhibitors (2009), J. Med. Chem., 52, 6484-6488.
Organisms: Homo sapiens
Natural substrates and products: amyloid precursor protein + H2O -> fragments of amyloid precursor protein
Substrates and products: rhodamine-EVNLDAEFK-DABCYL + H2O -> ?
Inhibitors (-): 11-oxo-N-(pyridin-4-yl)-10,11-dihydro-5H-dibenzo[b,e][1,4]-diazepine-3-carboxamide; 3-(3H-imidazo[4,5-c]pyridin-2-yl)-5H-dibenzo[b,e][1,4]diazepin-11(10H)-one; 3-(5-(4-fluorophenyl)-1H-imidazol-2-yl)-5H dibenzo[b,e][1,4]diazepin-11(10H)-one; 3-(5-(pyridin-4-yl)-1H-imidazol-2-yl)-5H dibenzo[b,e][1,4]-diazepin-11(10H)-one; 3-(6-fluoro-1H-benzo[d]imidazol-2-yl)-5H-dibenzo[b,e][1,4]diazepin-11(10H)-one; N-(4-fluorophenyl)-11-oxo-10,11-dihydro-5H-dibenzo[b,e]-[1,4]diazepine-3-carboxamide; N-[(2S,3S)-4-(cyclopropylamino)-3-hydroxy-1-phenylbutan-2-yl]-N'-[(1R)-1-(4-fluorophenyl)ethyl]-5-[(methylsulfonyl)amino]benzene-1,3-dicarboxamide; OM99-2 (i.e. Glu-Val-Asn-(S)-CH(OH)CH2-Leu-Ala-Glu-Phe-OH)
Ki: 0.0000016 mM for OM99-2 (in 50 mM sodium acetate buffer, pH 4.5, at 25°C); 0.00001 mM for N-[(2S,3S)-4-(cyclopropylamino)-3-hydroxy-1-phenylbutan-2-yl]-N'-[(1R)-1-(4-fluorophenyl)ethyl]-5-[(methylsulfonyl)amino]benzene-1,3-dicarboxamide (in 50 mM sodium acetate buffer, pH 4.5, at 25°C); 0.000211 mM for N-(4-fluorophenyl)-11-oxo-10,11-dihydro-5H-dibenzo[b,e]-[1,4]diazepine-3-carboxamide (in 50 mM sodium acetate buffer, pH 4.5, at 25°C); 0.000244 mM for 3-(6-fluoro-1H-benzo[d]imidazol-2-yl)-5H-dibenzo[b,e][1,4]diazepin-11(10H)-one (in 50 mM sodium acetate buffer, pH 4.5, at 25°C); 0.000293 mM for 3-(5-(4-fluorophenyl)-1H-imidazol-2-yl)-5H dibenzo[b,e][1,4]diazepin-11(10H)-one (in 50 mM sodium acetate buffer, pH 4.5, at 25°C); 0.000295 mM for 11-oxo-N-(pyridin-4-yl)-10,11-dihydro-5H-dibenzo[b,e][1,4]-diazepine-3-carboxamide (in 50 mM sodium acetate buffer, pH 4.5, at 25°C); 0.000309 mM for 3-(3H-imidazo[4,5-c]pyridin-2-yl)-5H-dibenzo[b,e][1,4]diazepin-11(10H)-one (in 50 mM sodium acetate buffer, pH 4.5, at 25°C); 0.000348 mM for 3-(5-(pyridin-4-yl)-1H-imidazol-2-yl)-5H dibenzo[b,e][1,4]-diazepin-11(10H)-one (in 50 mM sodium acetate buffer, pH 4.5, at 25°C)
Names used: BACE1; beta-secretase

Malamas, M.S.; Erdei, J.; Gunawan, I.; Turner, J.; Hu, Y.; Wagner, E.; Fan, K.; Chopra, R.; Olland, A.; Bard, J.; Jacobsen, S.; Magolda, R.L.; Pangalos, M.; Robichaud, A.J. Design and synthesis of 5,5-disubstituted aminohydantoins as potent and selective human beta-secretase (BACE1) inhibitors (2010), J. Med. Chem., 53, 1146-1158.
Organisms: Homo sapiens, Mus musculus
Protein: BACE1 (P56817) [Homo sapiens]
Natural substrates and products: amyloid precursor protein + H2O -> fragments of amyloid precursor protein [Homo sapiens]
Substrates and products: Abz-SEVNLDAEFR-Dpa + H2O -> ? [Mus musculus, Homo sapiens]
Inhibitors (-): (5S)-2-amino-5-[3-fluoro-5-(2-fluoropyridin-3-yl)phenyl]-5-(4-methoxy-3-methylphenyl)-3-methyl-3,5-dihydro-4H-imidazol-4-one (aminohydantoin inhibitor, EC50 value in ELISA-assay 20 nM, and demonstrates more than 100fold selectivity for the other structurally related aspartyl proteases BACE2, cathepsinD, renin, and pepsin) [Homo sapiens]; (5S)-2-amino-5-[3-fluoro-5-(2-fluoropyridin-3-yl)phenyl]-5-(4-methoxy-3-methylphenyl)-3-methyl-3,5-dihydro-4H-imidazol-4-one (aminohydantoin inhibitor, EC50 value in ELISA-assay 20 nM, and demonstrates more than 100fold selectivity for the other structurally related aspartyl proteases BACE2, cathepsinD, renin, and pepsin. Acute oral administration at 100 mg/kg results in a 69% reduction of plasma amyloid beta40 at 8 h in a Tg2576 mouse) [Mus musculus]; 2-amino-3-ethyl-5,5-diphenyl-3,5-dihydro-4H-imidazol-4-one [Homo sapiens]; 2-amino-3-methyl-5-(tricyclo[3.3.1.1(3,7)]dec-1-yl)-5-[3-(trifluoromethoxy)phenyl]-3,5-dihydro-4H-imidazol-4-one [Homo sapiens]; 2-amino-3-methyl-5-phenyl-5-(tricyclo[3.3.1.13,7]dec-1-yl)-3,5-dihydro-4H-imidazol-4-one [Homo sapiens]; 2-amino-5,5-diphenyl-3,5-dihydro-4H-imidazol-4-one [Homo sapiens]; 2-amino-5-(1,3-benzodioxol-5-yl)-3-methyl-5-[3-(pyridin-3-yl)phenyl]-3,5-dihydro-4H-imidazol-4-one [Homo sapiens]; 2-amino-5-(2,3-dihydro-1,4-benzodioxin-6-yl)-3-methyl-5-[3-(pyridin-3-yl)phenyl]-3,5-dihydro-4H-imidazol-4-one [Homo sapiens]; 2-amino-5-(2,3-dihydro-1-benzofuran-5-yl)-3-methyl-5-[3-(pyridin-3-yl)phenyl]-3,5-dihydro-4H-imidazol-4-one [Homo sapiens]; 2-amino-5-(3,4-dimethoxyphenyl)-3-methyl-5-(tricyclo[3.3.1.1(3,7)]dec-1-yl)-3,5-dihydro-4H-imidazol-4-one [Homo sapiens]; 2-amino-5-(3-butoxyphenyl)-3-methyl-5-(tricyclo[3.3.1.1(3,7)]dec-1-yl)-3,5-dihydro-4H-imidazol-4-one [Homo sapiens]; 2-amino-5-(3-chlorophenyl)-3-methyl-5-phenyl-3,5-dihydro-4H-imidazol-4-one [Homo sapiens]; 2-amino-5-(3-ethoxyphenyl)-3-methyl-5-(tricyclo[3.3.1.1(3,7)]dec-1-yl)-3,5-dihydro-4H-imidazol-4-one [Homo sapiens]; 2-amino-5-(3-methoxy-4-methylphenyl)-3-methyl-5-(tricyclo[3.3.1.1(3,7)]dec-1-yl)-3,5-dihydro-4H-imidazol-4-one [Homo sapiens]; 2-amino-5-(3-methoxyphenyl)-3-methyl-5-(tricyclo[3.3.1.1(3,7)]dec-1-yl)-3,5-dihydro-4H-imidazol-4-one [Homo sapiens]; 2-amino-5-(3-methoxyphenyl)-3-methyl-5-phenyl-3,5-dihydro-4H-imidazol-4-one [Homo sapiens]; 2-amino-5-(4-chlorophenyl)-3-methyl-5-phenyl-3,5-dihydro-4H-imidazol-4-one [Homo sapiens]; 2-amino-5-(4-ethyl-3-methoxyphenyl)-3-methyl-5-(tricyclo[3.3.1.1(3,7)]dec-1-yl)-3,5-dihydro-4H-imidazol-4-one [Homo sapiens]; 2-amino-5-(4-methoxy-3-methylphenyl)-3-methyl-5-(6-methylbiphenyl-3-yl)-3,5-dihydro-4H-imidazol-4-one [Homo sapiens]; 2-amino-5-(4-methoxy-3-methylphenyl)-3-methyl-5-[3-(pyrimidin-5-yl)phenyl]-3,5-dihydro-4H-imidazol-4-one [Homo sapiens]; 2-amino-5-(4-methoxyphenyl)-3-methyl-5-phenyl-3,5-dihydro-4H-imidazol-4-one [Homo sapiens]; 2-amino-5-(biphenyl-3-yl)-5-(3,4-dimethoxyphenyl)-3-methyl-3,5-dihydro-4H-imidazol-4-one [Homo sapiens]; 2-amino-5-(biphenyl-3-yl)-5-(3-butoxy-4-methoxyphenyl)-3-methyl-3,5-dihydro-4H-imidazol-4-one [Homo sapiens]; 2-amino-5-(biphenyl-3-yl)-5-(3-chloro-4-methoxyphenyl)-3-methyl-3,5-dihydro-4H-imidazol-4-one [Homo sapiens]; 2-amino-5-(biphenyl-3-yl)-5-(3-cyclopentyl-4-methoxyphenyl)-3-methyl-3,5-dihydro-4H-imidazol-4-one [Homo sapiens]; 2-amino-5-(biphenyl-3-yl)-5-(3-ethoxy-4-methoxyphenyl)-3-methyl-3,5-dihydro-4H-imidazol-4-one [Homo sapiens]; 2-amino-5-(biphenyl-3-yl)-5-(3-ethoxy-4-propoxyphenyl)-3-methyl-3,5-dihydro-4H-imidazol-4-one [Homo sapiens]; 2-amino-5-(biphenyl-3-yl)-5-(3-fluoro-4-methoxyphenyl)-3-methyl-3,5-dihydro-4H-imidazol-4-one [Homo sapiens]; 2-amino-5-(biphenyl-3-yl)-5-(4-methoxy-3-methylphenyl)-3-methyl-3,5-dihydro-4H-imidazol-4-one [Homo sapiens]; 2-amino-5-(biphenyl-3-yl)-5-[3-(cyclopentyloxy)-4-methoxyphenyl]-3-methyl-3,5-dihydro-4H-imidazol-4-one [Homo sapiens]; 2-amino-5-(biphenyl-3-yl)-5-[4-methoxy-3-(propan-2-yloxy)phenyl]-3-methyl-3,5-dihydro-4H-imidazol-4-one [Homo sapiens]
Inhibitors (-): 2-amino-5-(biphenyl-3-yl)-5-[4-methoxy-3-(trifluoromethyl)phenyl]-3-methyl-3,5-dihydro-4H-imidazol-4-one [Homo sapiens]; 2-amino-5-[2-fluoro-3-(pyrimidin-5-yl)phenyl]-3-methyl-5-[4-(trifluoromethoxy)phenyl]-3,5-dihydro-4H-imidazol-4-one [Homo sapiens]; 2-amino-5-[3-(2-fluoropyridin-3-yl)phenyl]-5-(4-methoxy-3-methylphenyl)-3-methyl-3,5-dihydro-4H-imidazol-4-one [Homo sapiens]; 2-amino-5-[3-(2-methoxypyridin-3-yl)phenyl]-3-methyl-5-[4-(trifluoromethoxy)phenyl]-3,5-dihydro-4H-imidazol-4-one [Homo sapiens]; 2-amino-5-[3-(6-fluoropyridin-3-yl)phenyl]-3-methyl-5-[4-(trifluoromethoxy)phenyl]-3,5-dihydro-4H-imidazol-4-one [Homo sapiens]; 2-amino-5-[3-(6-methoxypyridin-3-yl)phenyl]-3-methyl-5-[4-(trifluoromethoxy)phenyl]-3,5-dihydro-4H-imidazol-4-one [Homo sapiens]; 2-amino-5-[3-fluoro-5-(pyrimidin-5-yl)phenyl]-3-methyl-5-[4-(trifluoromethoxy)phenyl]-3,5-dihydro-4H-imidazol-4-one [Homo sapiens]; 2-amino-5-[4-fluoro-3-(2-fluoropyridin-3-yl)phenyl]-5-(4-methoxy-3-methylphenyl)-3-methyl-3,5-dihydro-4H-imidazol-4-one [Homo sapiens]; 2-amino-5-[4-fluoro-3-(pyrimidin-5-yl)phenyl]-3-methyl-5-[4-(trifluoromethoxy)phenyl]-3,5-dihydro-4H-imidazol-4-one [Homo sapiens]; 2-amino-5-[4-fluoro-3-(pyrimidin-5-yl)phenyl]-5-(4-methoxy-3-methylphenyl)-3-methyl-3,5-dihydro-4H-imidazol-4-one (aminohydantoin inhibitor, shows comparable activity in a cell-based assay, and demonstrates more than 100fold selectivity for the other structurally related aspartyl proteases BACE2, cathepsinD, renin, and pepsin) [Homo sapiens]; 5-[2-amino-4-(4-methoxy-3-methylphenyl)-1-methyl-5-oxo-4,5-dihydro-1H-imidazol-4-yl]biphenyl-2-carbonitrile [Homo sapiens]; 5-[2-amino-4-(biphenyl-3-yl)-1-methyl-5-oxo-4,5-dihydro-1H-imidazol-4-yl]-2-methoxybenzonitrile [Homo sapiens]; OM99-2 [Homo sapiens]
IC50: 0.00001 mM for (5S)-2-amino-5-[3-fluoro-5-(2-fluoropyridin-3-yl)phenyl]-5-(4-methoxy-3-methylphenyl)-3-methyl-3,5-dihydro-4H-imidazol-4-one (pH not specified in the publication, temperature not specified in the publication) [Homo sapiens]; 0.00002 mM for 2-amino-5-[4-fluoro-3-(pyrimidin-5-yl)phenyl]-5-(4-methoxy-3-methylphenyl)-3-methyl-3,5-dihydro-4H-imidazol-4-one (pH not specified in the publication, temperature not specified in the publication) [Homo sapiens]; 0.00017 mM for 2-amino-5-(biphenyl-3-yl)-5-(3-butoxy-4-methoxyphenyl)-3-methyl-3,5-dihydro-4H-imidazol-4-one (pH and temperature not specified in the publication) [Homo sapiens]; 0.0002 mM for 2-amino-5-(biphenyl-3-yl)-5-(3-ethoxy-4-propoxyphenyl)-3-methyl-3,5-dihydro-4H-imidazol-4-one (pH and temperature not specified in the publication) [Homo sapiens]; 0.0003 mM for 2-amino-5-(biphenyl-3-yl)-5-[3-(cyclopentyloxy)-4-methoxyphenyl]-3-methyl-3,5-dihydro-4H-imidazol-4-one (pH and temperature not specified in the publication) [Homo sapiens]; 0.00042 mM for 2-amino-5-(3-chlorophenyl)-3-methyl-5-phenyl-3,5-dihydro-4H-imidazol-4-one (pH and temperature not specified in the publication) [Homo sapiens]; 0.0005 mM for 2-amino-5-(2,3-dihydro-1,4-benzodioxin-6-yl)-3-methyl-5-[3-(pyridin-3-yl)phenyl]-3,5-dihydro-4H-imidazol-4-one (pH and temperature not specified in the publication) [Homo sapiens]; 0.00052 mM for 2-amino-5-(biphenyl-3-yl)-5-(3-fluoro-4-methoxyphenyl)-3-methyl-3,5-dihydro-4H-imidazol-4-one (pH and temperature not specified in the publication) [Homo sapiens]; 0.00054 mM for 2-amino-5-(1,3-benzodioxol-5-yl)-3-methyl-5-[3-(pyridin-3-yl)phenyl]-3,5-dihydro-4H-imidazol-4-one (pH and temperature not specified in the publication) [Homo sapiens]; 0.00055 mM for 5-[2-amino-4-(biphenyl-3-yl)-1-methyl-5-oxo-4,5-dihydro-1H-imidazol-4-yl]-2-methoxybenzonitrile (pH and temperature not specified in the publication) [Homo sapiens]; 0.00056 mM for 2-amino-5-(biphenyl-3-yl)-5-(3-chloro-4-methoxyphenyl)-3-methyl-3,5-dihydro-4H-imidazol-4-one (pH and temperature not specified in the publication) [Homo sapiens]; 0.0006 mM for 2-amino-5-(biphenyl-3-yl)-5-(3-ethoxy-4-methoxyphenyl)-3-methyl-3,5-dihydro-4H-imidazol-4-one (pH and temperature not specified in the publication) [Homo sapiens]; 0.00068 mM for 2-amino-5-(3-methoxyphenyl)-3-methyl-5-(tricyclo[3.3.1.1(3,7)]dec-1-yl)-3,5-dihydro-4H-imidazol-4-one (pH and temperature not specified in the publication) [Homo sapiens]; 0.00078 mM for 2-amino-5-[3-(2-fluoropyridin-3-yl)phenyl]-5-(4-methoxy-3-methylphenyl)-3-methyl-3,5-dihydro-4H-imidazol-4-one (pH and temperature not specified in the publication) [Homo sapiens]; 0.00078 mM for 2-amino-5-(biphenyl-3-yl)-5-(4-methoxy-3-methylphenyl)-3-methyl-3,5-dihydro-4H-imidazol-4-one (pH and temperature not specified in the publication) [Homo sapiens]; 0.00083 mM for 2-amino-3-methyl-5-phenyl-5-(tricyclo[3.3.1.13,7]dec-1-yl)-3,5-dihydro-4H-imidazol-4-one (pH and temperature not specified in the publication) [Homo sapiens]; 0.00096 mM for 2-amino-5-(biphenyl-3-yl)-5-(3-cyclopentyl-4-methoxyphenyl)-3-methyl-3,5-dihydro-4H-imidazol-4-one (pH and temperature not specified in the publication) [Homo sapiens]; 0.00096 mM for 2-amino-5-(4-methoxy-3-methylphenyl)-3-methyl-5-(6-methylbiphenyl-3-yl)-3,5-dihydro-4H-imidazol-4-one (pH and temperature not specified in the publication) [Homo sapiens]; 0.001 mM for 2-amino-5-(biphenyl-3-yl)-5-[4-methoxy-3-(trifluoromethyl)phenyl]-3-methyl-3,5-dihydro-4H-imidazol-4-one (pH and temperature not specified in the publication) [Homo sapiens]; 0.00113 mM for 2-amino-5-(2,3-dihydro-1-benzofuran-5-yl)-3-methyl-5-[3-(pyridin-3-yl)phenyl]-3,5-dihydro-4H-imidazol-4-one (pH and temperature not specified in the publication) [Homo sapiens]; 0.00119 mM for 2-amino-5-(3-methoxyphenyl)-3-methyl-5-phenyl-3,5-dihydro-4H-imidazol-4-one (pH and temperature not specified in the publication) [Homo sapiens]; 0.00126 mM for 2-amino-5-[3-fluoro-5-(pyrimidin-5-yl)phenyl]-3-methyl-5-[4-(trifluoromethoxy)phenyl]-3,5-dihydro-4H-imidazol-4-one (pH and temperature not specified in the publication) [Homo sapiens]